Organism: Saccharomyces cerevisiae S288C
Location: Mitochondrion inner membrane
General function: Involved in cytochrome-c oxidase activity
Specific function: 4 ferrocytochrome c + O(2) + 4 H(+) = 4 ferricytochrome c + 2 H(2)O

## Pathways
Oxidative phosphorylation (PW002461); Oxidative phosphorylation (ec00190)

## Metabolites
hydron

## Gene Ontology
Function: heme-copper terminal oxidase activity; cytochrome-c oxidase activity; catalytic activity; oxidoreductase activity

## References
PMID 2836092, PMID 2991248, PMID 2824989, PMID 8533472, PMID 8904343, PMID 9169873, PMID 17322287, PMID 2986105, PMID 6327686, PMID 6300105, PMID 7851399, PMID 14562106

Protein: Cytochrome c oxidase polypeptide 5A, mitochondrial (COX5A, YNL052W, UniProt P00424); also called Cytochrome c oxidase polypeptide Va